Data on one enzyme class from the literature (BRENDA)

Harvey, W.R.; Cioffi, M.; Dow, J.A.T.; Wolfersberger, M.G. Potassium ion transport ATPase in insect epithelia (1983), J. Exp. Biol., 106, 91-117.
Organisms: Jamaicana flava, Locusta migratoria, Manduca sexta, Schistocerca gregaria
Natural substrates and products: ATP + H2O + K+/out -> ADP + phosphate + K+/in [Schistocerca gregaria, Manduca sexta, Locusta migratoria, Jamaicana flava]
Metals and ions: Mg2+ [Schistocerca gregaria, Manduca sexta, Locusta migratoria, Jamaicana flava]
Inhibitors (-): small peptides from Bacillus thuringiensis [Jamaicana flava, Locusta migratoria, Manduca sexta, Schistocerca gregaria]
Specific activity: 0.03 µmol/min/mg [Manduca sexta]; 0.0339 µmol/min/mg [Jamaicana flava]; 0.0715 µmol/min/mg [Schistocerca gregaria]; 0.2298 µmol/min/mg [Locusta migratoria]
Localisation: plasma membrane (apical) [Schistocerca gregaria, Manduca sexta, Locusta migratoria, Jamaicana flava]
Source tissue: malpighian tubule [Schistocerca gregaria, Manduca sexta, Locusta migratoria, Jamaicana flava]; midgut [Schistocerca gregaria, Manduca sexta, Locusta migratoria, Jamaicana flava]; salivary gland [Schistocerca gregaria, Manduca sexta, Locusta migratoria, Jamaicana flava]; sensillum [Schistocerca gregaria, Manduca sexta, Locusta migratoria, Jamaicana flava]

Siebers, A.; Altendorf, K. The K+-translocating Kdp-ATPase from Escherichia coli. Purification, enzymatic properties and production of complex- and subunit-specific antisera (1988), Eur. J. Biochem., 178, 131-140.
Organisms: Escherichia coli, Escherichia coli TKA 1000
Natural substrates and products: ATP + H2O + K+/out -> ADP + phosphate + K+/in [Escherichia coli, Escherichia coli TKA 1000]
Substrates and products: ATP + H2O + K+[side 1] -> ADP + phosphate + K+[side 2] (ATP in form of MgATP2-) [Escherichia coli, Escherichia coli TKA 1000]
Metals and ions: Co2+ [Escherichia coli]; K+ [Escherichia coli]; Mn2+ [Escherichia coli]
Inhibitors (-): Ca2+ [Escherichia coli]; Fluorescein isothiocyanate [Escherichia coli]; N,N'-dicyclohexylcarbodiimide [Escherichia coli]; N-ethylmaleimide [Escherichia coli]; ortho-vanadate [Escherichia coli]; Tl+ [Escherichia coli]
KM: 0.01 mM for K+ [Escherichia coli]; 0.08 mM for ATP [Escherichia coli]
Specific activity: 0.567 µmol/min/mg [Escherichia coli]
Subunits: trimer (1 * 79000 + 1 * 74000 + 1 * 22000, SDS-PAGE) [Escherichia coli]
Molecular weight: 22000 Da (1 * 79000 + 1 * 74000 + 1 * 22000, SDS-PAGE) [Escherichia coli]; 74000 Da (1 * 79000 + 1 * 74000 + 1 * 22000, SDS-PAGE) [Escherichia coli]; 79000 Da (1 * 79000 + 1 * 74000 + 1 * 22000, SDS-PAGE) [Escherichia coli]; 175000 Da (SDS-PAGE) [Escherichia coli]

Hafer, J.; Siebers, A.; Bakker, E.P. The high-affinity K+-translocating ATPase complex from Bacillus acidocaldarius consists of three subunits (1989), Mol. Microbiol., 3, 487-495.
Organisms: Alicyclobacillus acidocaldarius
Substrates and products: ATP + H2O + K+/out -> ADP + phosphate + K+/in; ATP + H2O + K+[side 1] -> ADP + phosphate + K+[side 2] (ATP in form of MgATP2-)
Metals and ions: Co2+; K+; Mg2+; Mn2+
Inhibitors (-): bafilomycin A1; Ca2+; N,N'-dicyclohexylcarbodiimide; ortho-vanadate
KM: 0.002-0.003 mM for K+; 0.08 mM for ATP
Specific activity: 0.56 µmol/min/mg (addition of K+)
Subunits: trimer (1 * 79000 + 1 * 74000 + 1 * 22000, SDS-PAGE)
Molecular weight: 22000 Da (1 * 79000 + 1 * 74000 + 1 * 22000, SDS-PAGE); 74000 Da (1 * 79000 + 1 * 74000 + 1 * 22000, SDS-PAGE); 79000 Da (1 * 79000 + 1 * 74000 + 1 * 22000, SDS-PAGE)

Siebers, A.; Altendorf, K. Characterization of the phosphorylated intermediate of the K+-translocating Kdp-ATPase from Escherichia coli (1989), J. Biol. Chem., 264, 5831-5838.
Organisms: Escherichia coli, Escherichia coli TKA 1000
Natural substrates and products: ATP + H2O + K+/out -> ADP + phosphate + K+/in [Escherichia coli, Escherichia coli TKA 1000]
Metals and ions: K+ [Escherichia coli]; Mg2+ [Escherichia coli]; Na+ [Escherichia coli]
Activators (+): ADP [Escherichia coli]; ATP [Escherichia coli]
Inhibitors (-): bafilomycin A1 [Escherichia coli]; Fluorescein isothiocyanate [Escherichia coli]; N,N'-dicyclohexylcarbodiimide [Escherichia coli]; N-ethylmaleimide [Escherichia coli]; ortho-vanadate [Escherichia coli]
KM: 0.01 mM for K+ [Escherichia coli]

Abee, T.; Siebers, A.; Altendorf, K.; Konings, W.N. Isolation and characterization of the high-affinity K+-translocating ATPase from Rhodobacter sphaeroides (1992), J. Bacteriol., 174, 6911-6917.
Organisms: Cereibacter sphaeroides
Substrates and products: ATP + H2O + K+/out -> ADP + phosphate + K+/in
Metals and ions: K+; Mg2+
Inhibitors (-): bafilomycin A1; Ca2+; ortho-vanadate
KM: 0.025 mM for K+
Specific activity: 2.5 µmol/min/mg
Subunits: trimer (1 * 70000 + 1 * 43500 + 1 * 23500, SDS-PAGE)
Molecular weight: 23500 Da (1 * 70000 + 1 * 43500 + 1 * 23500, SDS-PAGE); 43500 Da (1 * 70000 + 1 * 43500 + 1 * 23500, SDS-PAGE); 70000 Da (1 * 70000 + 1 * 43500 + 1 * 23500, SDS-PAGE); 137000 Da (SDS-PAGE)
pH optimum: 8
Temperature optimum: 37 °C

Kollmann, R.; Altendorf, K. ATP-driven potassium transport in right-side-out membrane vesicles via the Kdp system of Escherichia coli (1993), Biochim. Biophys. Acta, 1143, 62-66.
Organisms: Escherichia coli, Escherichia coli TKA 1000
Natural substrates and products: ATP + H2O + K+/out -> ADP + phosphate + K+/in [Escherichia coli, Escherichia coli TKA 1000]
Metals and ions: Mg2+ [Escherichia coli]
Inhibitors (-): bafilomycin A1 [Escherichia coli]; ortho-vanadate [Escherichia coli]
Localisation: vesicular fraction [Escherichia coli]
Subunits: trimer (1 * 58189 + 1 * 72112 + 1 * 20267, DNA-sequence analysis) [Escherichia coli]
Molecular weight: 20267 Da (1 * 58189 + 1 * 72112 + 1 * 20267, DNA-sequence analysis) [Escherichia coli]; 58189 Da (1 * 58189 + 1 * 72112 + 1 * 20267, DNA-sequence analysis) [Escherichia coli]; 72112 Da (1 * 58189 + 1 * 72112 + 1 * 20267, DNA-sequence analysis) [Escherichia coli]; 150600 Da (DNA-sequence analysis) [Escherichia coli]

Fendler, K.; Dröse, S.; Altendorf, K.; Bamberg, E. Electrogenic K+ transport by the Kdp-ATPase of Escherichia coli (1996), Biochemistry, 35, 8009-8017.
Organisms: Escherichia coli, Escherichia coli TKA 1000
Metals and ions: K+ [Escherichia coli]; Mg2+ [Escherichia coli]
Activators (+): ATP [Escherichia coli]
Inhibitors (-): concanamycin A [Escherichia coli]; ortho-vanadate [Escherichia coli]
Specific activity: 15 µmol/min/mg [Escherichia coli]
Subunits: trimer [Escherichia coli]
Molecular weight: 154000 Da (gel filtration) [Escherichia coli]

Iwane, A.H.; Ikeda, I.; Kimura, Y.; Fujiyoshi, Y.; Altendorf, K.; Epstein, W. Two-dimensional crystals of the Kdp-ATPase of Escherichia coli (1996), FEBS Lett., 396, 172-176.
Organisms: Escherichia coli, Escherichia coli TK 2242/pSR5
Subunits: tetramer (1 * 59000 + 1 * 72000 + 1 * 21000 + 1 * 4000-6000, SDS-PAGE) [Escherichia coli]; trimer (1 * 59000 + 1 * 72000 + 1 * 21000, SDS-PAGE) [Escherichia coli]
Molecular weight: 21000 Da (1 * 59000 + 1 * 72000 + 1 * 21000, SDS-PAGE) [Escherichia coli]; 21000 Da (1 * 59000 + 1 * 72000 + 1 * 21000 + 1 * 4000-6000, SDS-PAGE) [Escherichia coli]; 59000 Da (1 * 59000 + 1 * 72000 + 1 * 21000, SDS-PAGE) [Escherichia coli]; 59000 Da (1 * 59000 + 1 * 72000 + 1 * 21000 + 1 * 4000-6000, SDS-PAGE) [Escherichia coli]; 72000 Da (1 * 59000 + 1 * 72000 + 1 * 21000, SDS-PAGE) [Escherichia coli]; 72000 Da (1 * 59000 + 1 * 72000 + 1 * 21000 + 1 * 4000-6000, SDS-PAGE) [Escherichia coli]

Fendler, K.; Dröse, S.; Epstein, W.; Bamberg, E.; Altendorf, K. The Kdp-ATPase of Escherichia coli mediates an ATP-dependent, K+-independent electrogenic partial reaction (1999), Biochemistry, 38, 1850-1856.
Organisms: Escherichia coli, Escherichia coli TKA 1000
Substrates and products: ATP + H2O + K+/out -> ADP + phosphate + K+/in [Escherichia coli, Escherichia coli TKA 1000]
Inhibitors (-): ortho-vanadate [Escherichia coli]
KM: 0.002 mM for K+ [Escherichia coli]
Variants: Q116R (mutant with reduced affinity for K+) [Escherichia coli]
Subunits: tetramer (1 * 59000 + 1 * 72000 + 1 * 20000 + 1 * 3000, SDS-PAGE) [Escherichia coli]
Molecular weight: 20000 Da (1 * 59000 + 1 * 72000 + 1 * 20000 + 1 * 3000, SDS-PAGE) [Escherichia coli]; 59000 Da (1 * 59000 + 1 * 72000 + 1 * 20000 + 1 * 3000, SDS-PAGE) [Escherichia coli]; 72000 Da (1 * 59000 + 1 * 72000 + 1 * 20000 + 1 * 3000, SDS-PAGE) [Escherichia coli]

Durell, S.R.; Bakker, E.P.; Guy, H.R. Does the KdpA subunit from the high affinity K+-translocating P-type KDP-ATPase have a structure similar to that of K+ channels? (2000), Biophys. J., 78, 188-199.
Organisms: Alicyclobacillus acidocaldarius, Clostridium acetobutylicum, Escherichia coli, Mycobacterium tuberculosis, Synechocystis sp. PCC 6803
Subunits: trimer [Mycobacterium tuberculosis, Alicyclobacillus acidocaldarius, Clostridium acetobutylicum, Escherichia coli, Synechocystis sp. PCC 6803]

Behrens, M.; Schreiber, W.; Durre, P. The high-affinity K-translocating ATPase complex from Clostridium acetobutylicum consists of six subunits (2001), Anaerobe, 7, 159-169.
Organisms: Clostridium acetobutylicum
Specific activity: 285 µmol/min/mg (wild-type); 453 µmol/min/mg (DELTAkdpZY); 597 µmol/min/mg (wild-type with His-tag); 793 µmol/min/mg (DELTAkdpX); 3102 µmol/min/mg (DELTAkdpY); 4073 µmol/min/mg (DELTAkdpZ)
Variants: DELTAkdpX (truncation of the kdpX gene leads to a less efficient K+-pump than wild-type); DELTAkdpY (truncation of the kdpY gene has a significant impact on the growth of the Escherichia coli mutant TK2205, which is unable to grow at low potassium concentrations); DELTAkdpZ (truncation of the kdpZ gene has a significant impact on the growth of the Escherichia coli mutant TK2205, which is unable to grow at low potassium concentrations); DELTAkdpZY (loss of K+ transport)
Cloning: expression in Escherichia coli

Sebestian, J.; Petrmichlova, Z.; Sebestianova, S.; Naprstek, J.; Svobodova, J. Osmoregulation in Bacillus subtilis under potassium limitation: a new inducible K+-stimulated, VO4(3-)-inhibited ATPase (2001), Can. J. Microbiol., 47, 1116-1125.
Organisms: Bacillus subtilis
Substrates and products: ATP + H2O -> ADP + phosphate
Metals and ions: K+
Inhibitors (-): vanadate
Ki: 0.0016 mM for vanadate (37°C, pH 7.8)
KM: 0.013 mM for ATP (37°C, pH 7.8)

Gassel, M.; Altendorf, K. Analysis of KdpC of the K+ -transporting KdpFABC complex of Escherichia coli (2001), Eur. J. Biochem., 268, 1772-1781.
Organisms: Escherichia coli
Localisation: membrane (bound)
Cloning: expression in Escherichia coli

Sardesai, A.A.; Gowrishankar, J. Improvement in K+-limited growth rate associated with expression of the N-terminal fragment of one subunit (KdpA) of the multisubunit Kdp transporter in Escherichia coli (2001), J. Bacteriol., 183, 3515-3520.
Organisms: Escherichia coli
Cloning: expression in Escherichia coli Escherichia coli

Ahnert, F.; Schmid, R.; Altendorf, K.; Greie, J.C. ATP binding properties of the soluble part of the KdpC subunit from the Escherichia coli K(+)-transporting KdpFABC P-type ATPase (2006), Biochemistry, 45, 11038-11046.
Organisms: Escherichia coli
Substrates and products: ATP + H2O -> ADP + phosphate
Molecular weight: 16000 Da (SDS-PAGE, KdpCsol cleavage product)
Purification: gel filtration and affinity resin column chromatography

De Hertogh, B.; Lantin, A.; Baret, P.V.; Goffeau, A. The Archaeal P-Type ATPases (2004), J. Bioenerg. Biomembr., 36, 135-142.
Organisms: Ferroplasma acidarmanus, Halobacterium sp., Thermoplasma acidophilum, Thermoplasma volcanium

Vagabov, V.M.; Ivanov, A.Y.; Kulakovskaya, T.V.; Kulakovskaya, E.V.; Petrov, V.V.; Kulaev, I.S. Efflux of potassium ions from cells and spheroplasts of Saccharomyces cerevisiae yeast treated with silver and copper ions (2008), Biochemistry (Moscow), 73, 1224-1227.
Organisms: Saccharomyces cerevisiae, Saccharomyces cerevisiae VKM Y-1173
Natural substrates and products: ATP + H2O + K+/out -> ADP + phosphate + K+/in [Saccharomyces cerevisiae, Saccharomyces cerevisiae VKM Y-1173]
Cofactors: ATP [Saccharomyces cerevisiae]
Metals and ions: Ag+ (induces the efflux of potassium ions from cells) [Saccharomyces cerevisiae]; Cu2+ (induces the efflux of potassium ions from both cells and spheroplasts) [Saccharomyces cerevisiae]; Mg2+ (activates) [Saccharomyces cerevisiae]
Activators (+): 2-O-3-hydroxyhexanoyl-beta-D-glucopyranosyl(1-4)-(6-O-acetyl-beta-D-glucopyranosyl(1-16)-2,15,16-trihydroxyhexadecanoic acid) (a natural fungicide, i.e. CL, produced by the yeast Pseudozyma fusiformata VKM Y-2821, induces the efflux of potassium ions from both cells and spheroplasts) [Saccharomyces cerevisiae]
Inhibitors (-): vanadate (vanadate-sensitive ATPase activity) [Saccharomyces cerevisiae]
Localisation: membrane [Saccharomyces cerevisiae]; spheroplast (obtained by treating cells with lyophilized gastric juice of edible snails in 5% citric buffer with 0.8 M mannitol, pH 6.5) [Saccharomyces cerevisiae]
pH optimum: 4-7 (assay at) [Saccharomyces cerevisiae]
Temperature optimum: 25-30 °C (assay at) [Saccharomyces cerevisiae]

Irzik, K.; Pfroetzschner, J.; Goss, T.; Ahnert, F.; Haupt, M.; Greie, J.C. The KdpC subunit of the Escherichia coli K+-transporting KdpB P-type ATPase acts as a catalytic chaperone (2011), FEBS J., 278, 3041-3053.
Organisms: Escherichia coli
Function: evolution the ATP-hydrolyzing subunit KdpB in the transport complex is classified as type IA P-type ATPase; physiological function high-affinity potassium uptake is mediated by the ATP-driven KdpFABC complex. The KdpA subunit promotes K+ transport
Variants: the 140-QIPRVAKARNL-150 ATP binding motif in KdpC is deleted completely, resulting in mutant DELTAQ-L, cells comprising a deletion of the signature motif showed no growth if the potassium concentration drops below 5 mM. The mutations generated result in different phenotypes with respect to tolerance of potassium limitation, overview; Q140A site-directed mutagenesis, the mutant is still able to tolerate extreme potassium limitations below 0.1 mM, but shows 38% reduced growth compared to the wild-type; Q140A/R143A/V144A/A145S/A147S/R148A/L150A site-directed mutagenesis of the complete 140-QIPRVAKARNL-150 ATP binding motif in KdpC, the mutant cells comprising a complete exchange of the signature motif show no growth if the potassium concentration drops below 5 mM; Q140E site-directed mutagenesis, the mutant is still able to tolerate extreme potassium limitations below 0.1 mM, but shows 38% reduced growth compared to the wild-type; Q140N site-directed mutagenesis, the mutant is still able to tolerate extreme potassium limitations below 0.1 mM, but shows 12% reduced growth compared to the wild-type
Cloning: cloning and expression of wild-type and mutant enzyme complexes in Escherichia coli strain BL21 Escherichia coli
Purification: recombinant wild-type and mutant enzyme complexes from Escherichia coli strain BL21 Escherichia coli
Organism: strain TKW3205
Specific activity (µmol/min/mg): ATPase activity and ATP binding affinity of wild-type and mutant enzyme complexes, overview

Stock, C.; Hielkema, L.; Tascon, I.; Wunnicke, D.; Oostergetel, G.; Azkargorta, M.; Paulino, C.; Haenelt, I. Cryo-EM structures of KdpFABC suggest a K+ transport mechanism via two inter-subunit half-channels (2018), Nat. Commun., 9, 4971 .
Organisms: Escherichia coli
Crystal structure: structure in complex with K+, the ATP analog AMPPCP, and the Pi substitute AlF4-, at 3.7 A and 4.0 A resolution in an E1 and E2 state, respectively. The translocation pathway leads through two half-channels along KdpA and KdpB

Enzyme: EC 7.2.2.6: P-type K+ transporter.
Harvey 1983, Protein: Orthoptera [Jamaicana flava]
Durell 2000, Protein: kdpA (Q9XE11) [Alicyclobacillus acidocaldarius]; kdpA (O32327) [Clostridium acetobutylicum]; kdpA (P03959) [Escherichia coli]; kdpA (P73866) [Synechocystis sp. PCC 6803]
Ahnert 2006, Names used: K+-transporting KdpFABC P-type ATPase; KdpCsol
De Hertogh 2004, Protein: kdpB (P57700) [Thermoplasma acidophilum]; kdpB (Q97BF6) [Thermoplasma volcanium]
De Hertogh 2004, Names used: Fa2 [Ferroplasma acidarmanus]; Hs1 [Halobacterium sp.]; K influx-ATPase [Halobacterium sp., Ferroplasma acidarmanus, Thermoplasma acidophilum, Thermoplasma volcanium]; potassium ATPase [Halobacterium sp., Ferroplasma acidarmanus, Thermoplasma acidophilum, Thermoplasma volcanium]; Ta3 [Thermoplasma acidophilum]; Tv2 [Thermoplasma volcanium]
Irzik 2011, Names used: K+-transporting KdpB P-type ATPase
Stock 2018, Protein: kdpA (P03959), kdpB (P03960), kdpC (P03961), kdpF (P36937) (P03959 i.e. subunit KdpA, P03960 i.e. subunit KdpB, P03961 i.e. subunit KdpC, P36937 i.e. subunit KdpF)
Stock 2018, Names used: KdpFABC